Possible Homo sapiens genes, matched automatically to the figure's text: NOS2, NOS3, NOS1

Caption: Interrelation of nitrate, nitrite, and the l‐arginine‐nitric oxide (NO) pathway. The plasma nitrate and nitrite concentration depends on dietary uptake as well as endogenous formation of nitrite and nitrate as metabolites of nitric oxide (NO). A significant (re‐) conversion from nitrate to nitrite may occur during the entero‐salivary circulation of nitrate. Nitrite may be endogenously reconverted to NO by tissues nitrite/nitrate reductase activity.
Paper: Plasma Nitrate and Incidence of Cardiovascular Disease and All‐Cause Mortality in the Community: The Framingham Offspring Study. Renke Maas, et al. J Am Heart Assoc. 2017 Nov;6(11):e006224. PMC5721741, F1
Pathway figure: Interrelation of nitrate, nitrite, and the l‐arginine‐nitric oxide (NO) pathway
